One subsystem of Escherichia_coli_MG1655_HMOs (BioModels MODEL2405300001), a genome-scale metabolic model of Escherichia coli: 4 reactions and 6 genes.
The model assigns no subsystems; reactions are grouped by the KEGG pathway of their KEGG reaction, so a group may be only a fragment of its pathway.

reaction | equation | compartment | EC | gene rule | PMID
L-asparaginase | L-Asparagine + H2O => L-Aspartate + Ammonium | periplasm | 3.5.1.1, 3.5.1.38, 3.5.5.4 | NP_417432.1 | -
Glycine hydroxymethyltransferase, reversible | L-Serine + 5,6,7,8-Tetrahydrofolate <=> Glycine + H2O + 5,10-Methylenetetrahydrofolate | cytosol | 2.1.2.1 | NP_417046.1 | -
L-asparaginase | L-Asparagine + H2O => L-Aspartate + Ammonium | cytosol | 3.5.1.1, 3.5.1.38, 3.5.5.4 | NP_415349.1 or NP_416281.1 | -
Asparagine synthetase | L-Aspartate + ATP + Ammonium => AMP + L-Asparagine + H+ + Diphosphate | cytosol | 6.3.1.1, 6.3.5.4 | NP_415200.1 or NP_418200.1 | -

Subsystem: Cyanoamino acid metabolism